olfactory sensory neurons, decrease leads to Olfactory epithelium degeneration
Key event relationship 2363, AOP-Wiki
Upstream event: olfactory sensory neurons, decrease
Downstream event: Olfactory epithelium degeneration

Part of:
- SARS-CoV-2 infection of olfactory epithelium leading to impaired olfactory function (short-term anosmia) (AOP 394)